EC 6.3.1.20: lipoate-protein ligase (BRENDA) (part 1 of 2)
Reaction: ATP + (R)-lipoate + a [lipoyl-carrier protein]-L-lysine = a [lipoyl-carrier protein]-N6-(lipoyl)lysine + AMP + diphosphate
Class: Ligases > Forming carbon-nitrogen bonds > Acid—ammonia (or amine) ligases (amide synthases)
Synonyms: CTD, LIP3, LipB, lipoate ligase, lipoate ligase like protein, lipoate protein ligase, lipoate protein ligase B, lipoate-protein ligase, lipoate-protein ligase A, lipoic acid ligase, lipoic acid protein ligase, lipoic acid protein ligase A1, lipoyl ligase, lipoyl-protein ligase A, LPLA, LplA-LplB complex, LplA1, LplA1Ct, Lpla2, LplB, Oryza s. lipoate-protein ligase A, OsLPLA
BRENDA pathways: lipoate biosynthesis
KEGG pathways: Lipoic acid metabolism
MetaCyc pathways: lipoate biosynthesis and incorporation II; lipoate salvage I; lipoate salvage II

Protein:
- Escherichia coli, Neurospora crassa, Mycobacterium tuberculosis, Thermoplasma acidophilum, Plasmodium berghei, Plasmodium falciparum, Chlamydia trachomatis, Streptomyces coelicolor, Arabidopsis thaliana, Saccharomyces cerevisiae [Jordan 1997, Green 1995, Fujiwara 2005, Ma 2006, Fujiwara 2008, Puthenveetil 2009, Guenther 2009, Ramaswamy 2010, Cao 2015, Ewald 2014, Hermes 2013, Hauke 2014, Best 2015]
- Japonica type; Oryza sativa [Kang 2007]
- enzyme homologues LipL1 and LipL2; Plasmodium falciparum [Allary 2007]
- isoenzymes LPL-A and LPL-B; Escherichia coli [Brookfield 1991]
- isoenzymes LipB, LplA; Escherichia coli [Zhao 2003]
- isoenzymes LplA and LipB; Escherichia coli [Morris 1995]
- strains MG1655 and W3110; wild type and LipB knockout strains with spontaneous mutations in lplA gene; Escherichia coli [Hermes 2009]
- A0A113RHS8; Plasmodium berghei, Plasmodium berghei ANKA [Wang 2017]
- lipB (P9WK83); Mycobacterium tuberculosis, Mycobacterium tuberculosis ATCC 25618 [Billones 2013]
- LipL1 (Q8IEG9); Plasmodium falciparum [Guerra 2017]
- lplA (P32099); Escherichia coli [Morris 1994, Fujiwara 2010]
- lplA (Q9HKT1); Thermoplasma acidophilum [Kim do 2005, Christensen 2009]
- lplA (Q9HKT1), lplB (Q9HKT2) (lplA (Q9HKT1): lipoylation occurs in vivo in Thermoplasma acidophilum but requires two proteins LplA and CTD; lplB (Q9HKT2): lipoylation occurs in vivo in Thermoplasma acidophilum but requires two proteins LplA and CTD); Thermoplasma acidophilum [Posner 2009]
- TK1908 (Q5JES5), TK1234 (Q5JGH8) (subunit TK1908 and TK1234); Thermococcus kodakarensis [Jin 2022]

Reaction and mechanism:
- ATP + (R)-lipoate + a [lipoyl-carrier protein]-L-lysine = a [lipoyl-carrier protein]-N6-(lipoyl)lysine + AMP + diphosphate (LplA structures are determined: LplA/lipoyl-AMP binary complex and LplA/octyl-5'-AMP/apoH-protein ternary complex. These structures represent a post-lipoate adenylation stage and a pre-lipoate transfer stage, respectively. Three large scale conformational changes in the Escherichia coli LplA structure upon completion of the lipoate adenylation reaction are found, which enable LplA to accommodate apoprotein for the second reaction); Escherichia coli [Fujiwara 2010]

Natural substrates and products:
- LipB protein utilizes lipoyl groups generated via endogenous, LipA mediated biosynthesis and causes the accumulation of aberrantly modified octanoyl-proteins in lipoate-deficient cells; Escherichia coli [Morris 1995]
- LplA has no detectable ligase activity in vitro in the absence of LplB; Thermoplasma acidophilum [Christensen 2009]
- LplA potein attaches octanoate to the dehydrogenase and LipA protein then converts the octanoate to lipoate; Escherichia coli [Zhao 2003]
- LplA's natural protein substrates have a conserved beta-hairpin structure; Escherichia coli [Puthenveetil 2009]
- it is shown that E2 lipoyl domain peptide, LplA and CTD are physically associated. LplA and CTD exist in a ratio 1:1; Thermoplasma acidophilum [Posner 2009]
- lipoate scavenging by enzymes drives mitochondrial lipoylation, while apicoplast lipoylation relies on biosynthesis; Plasmodium falciparum [Allary 2007]
- ATP + (R)-lipoate + a [lipoyl-carrier protein]-L-lysine -> a [lipoyl-carrier protein]-N6-(lipoyl)lysine + AMP + diphosphate; Escherichia coli, Plasmodium berghei, Plasmodium berghei ANKA, Plasmodium falciparum [Best 2015, Wang 2017, Guerra 2017]
- ATP + (R)-lipoate -> lipoyl-AMP + diphosphate; Arabidopsis thaliana [Ewald 2014]
- ATP + lipoate + apoprotein -> AMP + diphosphate + protein N6-(lipoyl)lysine (protein lipoylation, salvage pathway); Escherichia coli, Thermoplasma acidophilum [Fujiwara 2008]
- ATP + lipoate + H-protein -> AMP + diphosphate + ?; Escherichia coli [Puthenveetil 2009]
- lipoic acid + ATP + apoprotein -> diphosphate + AMP + N6-(lipoyl)-lysine (lipoic acid is (R)-5-(1,2-dithiolan-3-yl)pentanoic acid, also called 6,8-dithiooctanoic acid or thioctic acid); Escherichia coli [Hermes 2009]
- lipoic acid + ATP + apoprotein -> diphosphate + AMP + N6-(lipoyl)-lysine (two-step reaction of protein lipoylation at lysine residues with lipoyl-AMP intermediate); Oryza sativa [Kang 2007]
- lipoyl-AMP + [GLDH1 protein]-L-lysine -> [GLDH1 protein]-N6-(lipoyl)lysine + AMP; Arabidopsis thaliana [Ewald 2014]

Substrates and products:
- cell-based lipoylation assays using wild-type and truncated mutant enzymes recombinantly expressed in lipoylation-deficient Escherichia coli strain JEG3; Plasmodium falciparum [Guerra 2017]
- no substrate: pyruvate dehydrogenase subunit E2; Plasmodium falciparum [Allary 2007]
- recombinant LplA1Ct is able to lipoylate apo-PDH and 2-OGDH-E2 subunits purified from Escherichia coli ATM967 as detected by Western blotting with anti-lipoic acid antibody. LplA1Ct is also able to lipoylate the recombinant chlamydial BCKDH-E2 subunit; Chlamydia trachomatis [Ramaswamy 2010]
- the Lip3 lipoate protein ligase homologue of Saccharomyces cerevisiae has octanoyl-CoA:protein transferase activity. No amidotransfer activity is detected for Lip3 in vitro; Saccharomyces cerevisiae [Hermes 2013]
- the N-terminal subunit TK1908 protein alone is able to catalyze the ligase reaction although with a much lower activity (about 14%). The enzyme does not utilize octanoyl-CoA as substrate; Thermococcus kodakarensis [Jin 2022]
- the enzyme uses octanoyl-nucleoside monophosphate and possibly other donor substrates for the octanoylation of mitochondrial pyruvate dehydrogenase-E2 (essentially) and glycine decarboxylase H-protein, and shows no reactivity with bacterial and possibly plant alpha- ketoglutarate dehydrogenase-E2; Arabidopsis thaliana [Ewald 2014]
- two-step protein labeling by using lipoic acid ligase with norbornene substrates and subsequent inverse-electron demand Diels-Alder reaction, identification of a potential candidate for use as a norbornene-bearing substrate for LplAW37V-mediated peptide labeling. The norbornene moiety is highly stable in the presence of nucleophiles, and can be efficiently coupled to the 13-aa LAP-tag and further modified with tetrazine fluorophore conjugates in inverse-electron-demand Diels-Alder cycloaddition. The rigid compounds 4-[(3aS,4R,7S,7aS)-1,3-dioxo-1,3,3a,4,7,7a-hexahydro-2H-4,7-methanoisoindol-2-yl]butanoic acid, 5-[(3aS,4R,7S,7aS)-1,3-dioxo-1,3,3a,4,7,7a-hexahydro-2H-4,7-methanoisoindol-2-yl]pentanoic acid, and 6-[(3aS,4R,7S,7aS)-1,3-dioxo-1,3,3a,4,7,7a-hexahydro-2H-4,7-methanoisoindol-2-yl]hexanoic acid are not accepted as substrates at all, likely due to less flexibility and steric hindrance. Derivatives with shorter (4-[[(1R,2S,4R)-bicyclo[2.2.1]hept-5-ene-2-carbonyl]amino]butanoic acid, 5-[[(1R,2S,4R)-bicyclo[2.2.1]hept-5-ene-2-carbonyl]amino]pentanoic acid, and 4-[[(1R,2S,4R)-bicyclo[2.2.1]hept-5-ene-2-carbonyl]amino]butanoic acid) and longer (9-[[(1R,2S,4R)-bicyclo[2.2.1]hept-5-ene-2-carbonyl]amino]nonanoic acid) aliphatic chains are not accepted by LplAW37V, thus indicating the necessity of a particular chain length to fit the dimensions of the active site of LplAW37V; Escherichia coli [Best 2015]
- when the Thermoplasma acidophilum E2 lipoyl domain peptide is incubated with either HisLplA or HisCTD in the presence of ATP, MgCl2 and lipoic acid, no lipoylation is detected. Incubation with both HisLplA and HisCTD in the one reaction results in the lipoylation of the E2 lipoyl domain peptide as indicated by nondenaturing PAGE; Thermoplasma acidophilum [Posner 2009]
- ATP + (R)-lipoate + [ESVKAVSE]-L-lysine -> [ESVKAVSE]-N6-(lipoyl)lysine + AMP + diphosphate ((R)-lipoate is the best substrate); Thermococcus kodakarensis [Jin 2022]
- ATP + (R)-lipoate + [lipoyl-H-protein]-L-lysine -> [lipoyl-H-protein]-N6-(lipoyl)lysine + AMP + diphosphate; Thermococcus kodakarensis [Jin 2022]
- ATP + (R)-lipoate <=> lipoyl-AMP + diphosphate; Streptomyces coelicolor [Cao 2015]
- ATP + (R)-lipoic acid + Escherichia coli apoH-protein -> diphosphate + AMP + Escherichia coli (R)-lipoyl-apoH-protein; Escherichia coli [Fujiwara 2005]
- ATP + (R,S)-lipoate + [ESVKAVSE]-L-lysine -> [ESVKAVSE]-N6-(lipoyl)lysine + AMP + diphosphate; Thermococcus kodakarensis [Jin 2022]
- ATP + (S)-lipoate + [ESVKAVSE]-L-lysine -> [ESVKAVSE]-N6-(lipoyl)lysine + AMP + diphosphate; Thermococcus kodakarensis [Jin 2022]
- ATP + 5-[[(1R,2R,4R)-bicyclo[2.2.1]hept-5-ene-2-carbonyl]amino]pentanoic acid + a [lipoyl-carrier protein]-L-lysine -> ?; Escherichia coli [Best 2015]
- ATP + 5-[[(1R,2S,4R)-bicyclo[2.2.1]hept-5-ene-2-carbonyl]amino]pentanoic acid + a [lipoyl-carrier protein]-L-lysine -> ?; Escherichia coli [Best 2015]
- ATP + 6-([[(1R,4R)-bicyclo[2.2.1]hept-5-en-2-yl]methyl]amino)hexanoic acid + a [lipoyl-carrier protein]-L-lysine -> ?; Escherichia coli [Best 2015]
- ATP + 6-[[(1R,2R,4R)-bicyclo[2.2.1]hept-5-ene-2-carbonyl]amino]hexanoic acid + a [lipoyl-carrier protein]-L-lysine -> ?; Escherichia coli [Best 2015]
- ATP + 6-[[(1S,2R,4S)-bicyclo[2.2.1]hept-5-ene-2-carbonyl]amino]hexanoic acid + a [lipoyl-carrier protein]-L-lysine -> ?; Escherichia coli [Best 2015]
- ATP + 6-[[(1S,2R,4S)-bicyclo[2.2.1]hept-5-ene-2-carbonyl]amino]hexanoic acid + a [lipoyl-carrier protein]-L-lysine -> ? (6-[[(1S,2R,4S)-bicyclo[2.2.1]hept-5-ene-2-carbonyl]amino]hexanoic acid-LAP-eDHFR labeled with tetrazine-fluorescein); Escherichia coli [Best 2015]
- ATP + 6-thio-octanoic acid -> diphosphate + 6-thio-octanoyl-AMP (at 326% of the rate with DL-lipoic acid); Escherichia coli [Green 1995]
- ATP + 8-[[(1R,2S,4R)-bicyclo[2.2.1]hept-5-ene-2-carbonyl]amino]octanoic acid + a [lipoyl-carrier protein]-L-lysine -> ?; Escherichia coli [Best 2015]
- ATP + 8-methyl-lipoic acid -> diphosphate + 8-methyl-lipoyl-AMP (at 73% of the rate with DL-lipoic acid); Escherichia coli [Green 1995]
- ATP + butyrate + a [ESVKAVSE]-L-lysine -> [ESVKAVSE]-N6-(butyryl)lysine + AMP + diphosphate; Thermococcus kodakarensis [Jin 2022]
- ATP + D-lipoic acid -> diphosphate + D-lipoyl-AMP; Thermoplasma acidophilum, Plasmodium falciparum, Plasmodium berghei, Escherichia coli [Christensen 2009, Guenther 2009, Fujiwara 2010]
- ATP + D-lipoic acid -> diphosphate + D-lipoyl-AMP (at 83% of the rate with DL-lipoic acid); Escherichia coli [Green 1995]
- ATP + dihydro-DL-lipoic acid -> diphosphate + dihydro-DL-lipoyl-AMP (at 80% of the rate with DL-lipoic acid); Escherichia coli [Green 1995]
- ATP + DL-lipoic acid + protein -> AMP + diphosphate + DL-lipoyl-protein; Escherichia coli [Morris 1994]
- ATP + DL-lipoic acid + protein -> diphosphate + AMP + DL-lipoyl-protein; Escherichia coli [Brookfield 1991]
- ATP + DL-lipoic acid -> diphosphate + DL-lipoyl-AMP; Escherichia coli [Green 1995]
- ATP + hexanoate + a [ESVKAVSE]-L-lysine -> [ESVKAVSE]-N6-(hexanoyl)lysine + AMP + diphosphate; Thermococcus kodakarensis [Jin 2022]
- ATP + L-lipoic acid -> diphosphate + L-lipoyl-AMP (at 36% of the rate with DL-lipoic acid); Escherichia coli [Green 1995]
- ATP + lipoate + apoH-protein -> ?; Escherichia coli [Fujiwara 2005]
- ATP + lipoate + biotin -> AMP + diphosphate + ?; Escherichia coli [Puthenveetil 2009]
- ATP + lipoate + LplA acceptor peptide 1 -> ?; Escherichia coli [Puthenveetil 2009]
- ATP + lipoate + LplA acceptor peptide 2 -> ?; Escherichia coli [Puthenveetil 2009]
- ATP + octanoate + [lipoyl-H-protein]-L-lysine -> [lipoyl-H-protein]-N6-(octanoyl)lysine + AMP + diphosphate; Thermococcus kodakarensis [Jin 2022]
- ATP + octanoate + a [ESVKAVSE]-L-lysine -> [ESVKAVSE]-N6-(octanoyl)lysine + AMP + diphosphate; Thermococcus kodakarensis [Jin 2022]
- ATP + octanoate + pyruvate dehydrogenase subunit E2 -> diphosphate + AMP + octanoyl-pyruvate dehydrogenase subunit E2 (lipoate-protein ligase attaches octanoate to the dehydrogenase subunit and sulfur insertion protein LipA, then converts octanoate to lipoate. LipA acts on both octanoate and octanoyl-proteins); Escherichia coli [Zhao 2003]
- ATP + octanoic acid -> diphosphate + octanoyl-AMP; Escherichia coli [Hermes 2009]
- ATP + octanoic acid -> diphosphate + octanoyl-AMP (at 13% of the rate with DL-lipoic acid); Escherichia coli [Green 1995]
- ATP + selenolipoic acid -> diphosphate + selenolipoyl-AMP (at 12% of the rate with DL-lipoic acid); Escherichia coli [Green 1995]
- DL-lipoyladenylate + protein -> adenylate + DL-lipoyl-protein; Escherichia coli [Brookfield 1991]
- lipoic acid + ATP + apoprotein -> diphosphate + AMP + N6-(lipoyl)-lysine (complementation assay in LplA-deficient Escherichia coli strain TM137 (2 days, 37°C) using exogenous lipoate; product: detection of lipoylated proteins in Western blot); Oryza sativa [Kang 2007]
- lipoyl-AMP + [glycine cleavage H protein]-L-lysine => [glycine cleavage H protein]-N6-(lipoyl)lysine + AMP; Streptomyces coelicolor [Cao 2015]
- lipoyl-AMP + [lE2p subunit of the pyruvate dehydrogenase complex]-L-lysine => [E2p subunit of the pyruvate dehydrogenase complex]-N6-(lipoyl)lysine + AMP; Streptomyces coelicolor [Cao 2015]
- lipoyl-AMP + [pyruvate dehydrogenase-E2]-L-lysine -> [pyruvate dehydrogenase-E2]-N6-(lipoyl)lysine + AMP; Arabidopsis thaliana [Ewald 2014]
- lipoyl-AMP + [TM137 soluble protein]-L-lysine -> [TM137 soluble protein]-N6-(lipoyl)lysine + AMP; Arabidopsis thaliana [Ewald 2014]
- octanoic acid + ATP -> diphosphate + octanoyl-AMP; Escherichia coli [Hermes 2009]
- octanoyl adenylate + protein -> adenylate + octanoyl-protein; Escherichia coli [Brookfield 1991]
- octanoyl-ACP + lipoyl protein -> octanoylated lipoyl protein + ACP; Escherichia coli, Neurospora crassa [Jordan 1997]

Cofactors:
- ATP; Escherichia coli, Thermoplasma acidophilum, Plasmodium falciparum, Plasmodium berghei, Thermococcus kodakarensis [Puthenveetil 2009, Hermes 2009, Christensen 2009, Guenther 2009, Best 2015, Wang 2017, Guerra 2017, Jin 2022]

Metals and ions:
- Ca2+ (may substitute for Mg2+, LPL-B); Escherichia coli [Brookfield 1991]
- Co2+ (may substitute for Mg2+); Escherichia coli [Green 1995]
- Co2+ (may substitute for Mg2+, both LPL-A and LPL-B); Escherichia coli [Brookfield 1991]
- Cu2+ (may substitute for Mg2+, LPL-A); Escherichia coli [Brookfield 1991]
- Fe2+ (may substitute for Mg2+); Escherichia coli [Green 1995]
- Fe2+ (may substitute for Mg2+, LPL-B); Escherichia coli [Brookfield 1991]
- Fe3+ (may substitute for Mg2+, LPL-B); Escherichia coli [Brookfield 1991]
- Mg2+ (2 mM used in assay conditions); Thermococcus kodakarensis [Jin 2022]
- Mg2+ (Km-value 0.15 mM); Escherichia coli [Green 1995]
- Mg2+ (required); Escherichia coli, Plasmodium berghei, Plasmodium falciparum [Best 2015, Wang 2017, Guerra 2017]
- Mg2+ (required, both LPL-A and LPL-B); Escherichia coli [Brookfield 1991]
- MgCl2 (assay in the presence of); Thermoplasma acidophilum [Posner 2009]
- Mn2+ (may substitute for Mg2+); Escherichia coli [Green 1995]
- Mn2+ (may substitute for Mg2+, both LPL-A and LPL-B); Escherichia coli [Brookfield 1991]
- Ni2+ (may substitute for Mg2+); Escherichia coli [Green 1995]
- Ni2+ (may substitute for Mg2+, both LPL-A and LPL-B); Escherichia coli [Brookfield 1991]
- Zn2+ (may substitute for Mg2+, both LPL-A and LPL-B); Escherichia coli [Brookfield 1991]

Activators (+):
- ATP (assay in the presence of); Thermoplasma acidophilum [Posner 2009]

Inhibitors (-):
- not inhibitory: octanoyl-CoA; Escherichia coli, Neurospora crassa [Jordan 1997]
- 6-seleno-octanoate (0.28 mM, complete inhibition, reactivation by reducing agents); Escherichia coli [Green 1995]
- 8-bromooctanoate (inhibition of isoform LipL1 activity, in vitro growth arrest of Plasmodium falciparum); Plasmodium falciparum [Allary 2007]
- 8-thiooctanoate (0.28 mM, 50% inhibition, reactivation by reducing agents); Escherichia coli [Green 1995]
- Cu2+ (0.13 mM, 50% inhibition); Escherichia coli [Green 1995]
- Decanoic acid; Mycobacterium tuberculosis [Billones 2013]
- NSC118473; Mycobacterium tuberculosis [Billones 2013]
- NSC118476; Mycobacterium tuberculosis [Billones 2013]
- NSC118483; Mycobacterium tuberculosis [Billones 2013]
- NSC164080 (i.e. methyl 2-(2-(((benzyloxy)carbonyl)amino)propanamido)-3-(4-hydroxyphenyl)propanoate); Mycobacterium tuberculosis [Billones 2013]
- NSC227190; Mycobacterium tuberculosis [Billones 2013]
- NSC245342; Mycobacterium tuberculosis [Billones 2013]
- NSC68342; Mycobacterium tuberculosis [Billones 2013]
- NSC96317; Mycobacterium tuberculosis [Billones 2013]

KM:
- 0.00055 mM for R-lipoic acid (mutant R140A, pH 7.0, 37°C); Escherichia coli [Fujiwara 2005]
- 0.0011 mM for apoH-protein (mutant S72A, pH 7.0, 37°C); Escherichia coli [Fujiwara 2005]
- 0.0012 mM for apoH-protein (wild-type, pH 7.0, 37°C); Escherichia coli [Fujiwara 2005]
- 0.0016 mM for DL-lipoic acid (pH 7.0, 30°C); Escherichia coli [Green 1995]
- 0.0017 mM for DL-lipoic acid (pH 7.0, 30°C); Escherichia coli [Green 1995]
- 0.0019 mM for ATP (pH 7.0, 30°C); Escherichia coli [Green 1995]
- 0.004 mM for octanoic acid (mutant S221P); Escherichia coli [Hermes 2009]
- 0.0045 mM for R-lipoic acid (wild-type, pH 7.0, 37°C); Escherichia coli [Fujiwara 2005]
- 0.0089 mM for R-lipoic acid (mutant S72A, pH 7.0, 37°C); Escherichia coli [Fujiwara 2005]
- 0.0104 mM for octanoic acid (mutant V19L); Escherichia coli [Hermes 2009]
- 0.013 mM for selenolipoic acid (pH 7.0, 30°C); Escherichia coli [Green 1995]
- 0.0137 mM for ATP (mutant R140A, pH 7.0, 37°C); Escherichia coli [Fujiwara 2005]
- 0.0155 mM for apoH-protein (mutant R140A, pH 7.0, 37°C); Escherichia coli [Fujiwara 2005]
- 0.0158 mM for ATP (wild-type, pH 7.0, 37°C); Escherichia coli [Fujiwara 2005]
- 0.2 mM for LplA acceptor peptide 1; Escherichia coli [Puthenveetil 2009]
- 0.2143 mM for octanoic acid (wild type enzyme); Escherichia coli [Hermes 2009]
- 0.295 mM for ATP (mutant S72A, pH 7.0, 37°C); Escherichia coli [Fujiwara 2005]
- 1.6 mM for 6-thio-octanoate (pH 7.0, 30°C); Escherichia coli [Green 1995]
- 13.32 mM for LplA acceptor peptide 2; Escherichia coli [Puthenveetil 2009]

kcat:
- 0.0042 s-1 for octanoic acid (mutant S221P); Escherichia coli [Hermes 2009]
- 0.006 s-1 for R-lipoic acid (mutant R140A, pH 7.0, 37°C); Escherichia coli [Fujiwara 2005]
- 0.0084 s-1 for ATP (mutant R140A, pH 7.0, 37°C); Escherichia coli [Fujiwara 2005]
- 0.0266 s-1 for octanoic acid (mutant V19L); Escherichia coli [Hermes 2009]
- 0.028 s-1 for apoH-protein (mutant R140A, pH 7.0, 37°C); Escherichia coli [Fujiwara 2005]
- 0.04 s-1 for octanoic acid (wild type enzyme); Escherichia coli [Hermes 2009]
- 0.133 s-1 for ATP (wild-type, pH 7.0, 37°C); Escherichia coli [Fujiwara 2005]
- 0.16 s-1 for ATP (mutant S72A, pH 7.0, 37°C); Escherichia coli [Fujiwara 2005]
- 0.178 s-1 for R-lipoic acid (mutant S72A, pH 7.0, 37°C); Escherichia coli [Fujiwara 2005]
- 0.212 s-1 for apoH-protein (mutant S72A, pH 7.0, 37°C); Escherichia coli [Fujiwara 2005]
- 0.219 s-1 for R-lipoic acid (wild-type, pH 7.0, 37°C); Escherichia coli [Fujiwara 2005]
- 0.22 s-1 for LplA acceptor peptide 2; Escherichia coli [Puthenveetil 2009]
- 0.258 s-1 for apoH-protein (wild-type, pH 7.0, 37°C); Escherichia coli [Fujiwara 2005]

kcat/KM:
- 0.0000165 mM-1 s-1 for LplA acceptor peptide 2; Escherichia coli [Puthenveetil 2009]
- 0.186 mM-1 s-1 for octanoic acid (wild type enzyme); Escherichia coli [Hermes 2009]
- 1.05 mM-1 s-1 for octanoic acid (mutant S221P); Escherichia coli [Hermes 2009]
- 2.55 mM-1 s-1 for octanoic acid (mutant V19L); Escherichia coli [Hermes 2009]

Specific activity:
- Vmax of mutant S221P is 0.0025 nmol/min; Escherichia coli [Hermes 2009]
- Vmax of mutant V19L is 0.016 nmol/min; Escherichia coli [Hermes 2009]
- Vmax of wild type enzyme is 0.024 nmol/min; Escherichia coli [Hermes 2009]
- 0.0082 µmol/min/mg (with butyrate as substrate, at pH 7.5 and 85°C); Thermococcus kodakarensis [Jin 2022]
- 0.0113 µmol/min/mg (with hexanoate as substrate, at pH 7.5 and 85°C); Thermococcus kodakarensis [Jin 2022]
- 0.0135 µmol/min/mg (with (S)-lipoate as substrate, at pH 7.5 and 85°C); Thermococcus kodakarensis [Jin 2022]
- 0.0156 µmol/min/mg (with octanoate as substrate, at pH 7.5 and 85°C); Thermococcus kodakarensis [Jin 2022]
- 0.0205 µmol/min/mg (with (R,S)-lipoate as substrate, at pH 7.5 and 85°C); Thermococcus kodakarensis [Jin 2022]
- 0.0227 µmol/min/mg (with (R)-lipoate as substrate, at pH 7.5 and 85°C); Thermococcus kodakarensis [Jin 2022]
- 11.5 µmol/min/mg (37°C); Escherichia coli [Morris 1994]
- 27.6 µmol/min/mg (pH 7.0, 30°C); Escherichia coli [Green 1995]

Function:
- evolution (lipoate protein ligase 1 (PfLipL1) is an ATP-dependent ligase that belongs to the biotin/lipoate A/B protein ligase family (PFAM PF03099)); Plasmodium falciparum [Guerra 2017]
- malfunction (LplA1 knockout cannot be achieved because of the essential function of the gene/protein in asexual parasite growth); Plasmodium berghei [Guenther 2009]
- malfunction (LplA1-cKO parasites shows severely impaired growth in vivo in the first 8 days of infection, and retarded blood-stage development in vitro, in the absence of ATc. But these parasites resume viability in the late stage of infection and mounted high levels of parasitemia leading to the death of the hosts. The lplA2 gene can be activated as an alternative pathway to compensate for the loss of LplA1 activity and to maintain lipoic acid metabolism); Plasmodium berghei [Wang 2017]
- malfunction (LplA1Ct is able to complement an Escherichia coli LplA knockout mutant at an efficiency of 94%); Chlamydia trachomatis [Ramaswamy 2010]
- malfunction (gene disruption of TK1908 leads to lipoate/serine auxotrophy, whereas TK1234 gene deletion does not); Thermococcus kodakarensis [Jin 2022]
- metabolism (LplA1 plays a critical role for asexual parasite growth in vitro and in vivo.); Plasmodium berghei [Guenther 2009]
- metabolism (LplA1 plays a pivotal role during the development of the erythrocytic stages of the malaria parasite.); Plasmodium falciparum [Guenther 2009]
- metabolism (The LipB octanoyltransferase catalyzes the first step of lipoic acid synthesis in Escherichia coli, transfer of the octanoyl moiety from octanoyl-acyl carrier protein to the lipoyl domains of the E2 subunits of the 2-oxoacid dehydrogenases of aerobic metabolism.); Escherichia coli [Hermes 2009]
- metabolism (the enzyme is involved in the salvage of exogenous lipoate and attaches free lipoate to the E2 subunit or the H-protein in an ATP-dependent manner. The enzyme functions in de novo lipoyl-protein biosynthesis); Thermococcus kodakarensis [Jin 2022]
- physiological function (LplA1 plays a pivotal role during the development of the erythrocytic stages (asexual parasite growth) of Plasmodium falciparum); Plasmodium falciparum [Guenther 2009]
- physiological function (PfLipL1 is the only known canonical lipoate ligase in Plasmodium falciparum and functions as a redox switch between two lipoylation routes in the parasite mitochondrion); Plasmodium falciparum [Guerra 2017]
- physiological function (although lplA1 mRNA expression is regulated tightly by anhydrotetracycline (ATc) during the whole course of infection, lplA2 mRNA expression is significantly increased in the late stage of infection only in the LplA1-cKO parasites that are not exposed to anhydrotetracycline); Plasmodium berghei [Wang 2017]
- physiological function (although lplA1 mRNA expression is regulated tightly by anhydrotetracycline (ATc) during the whole course of infection, lplA2 mRNA expression is significantly increased in the late stage of infection only in the LplA1-cKO parasites that are not exposed to anhydrotetracycline. The lplA2 gene can be activated as an alternative pathway to compensate for the loss of LplA1 activity and to maintain lipoic acid metabolism); Plasmodium berghei [Wang 2017]
- physiological function (enzyme LplA naturally catalyzes the ligation of lipoic acid to the free epsilon-amino moiety of a lysine residue in the specific LAP sequence); Escherichia coli [Best 2015]
- physiological function (the enzyme is essential for embryo development and necessary for the lipoylation of pyruvate dehydrogenase-E2 proteins in leaves and roots); Arabidopsis thaliana [Ewald 2014]

Expression:
- up-regulated (although lplA1 mRNA expression is regulated tightly by anhydrotetracycline (ATc) during the whole course of infection, lplA2 mRNA expression is significantly increased in the late stage of infection only in the LplA1-cKO parasites that are not exposed to anhydrotetracycline); Plasmodium berghei [Wang 2017]

Localisation:
- apicoplast; Plasmodium falciparum, Plasmodium berghei [Guenther 2009]
- mitochondrion; Neurospora crassa, Plasmodium falciparum, Plasmodium berghei, Arabidopsis thaliana [Jordan 1997, Guenther 2009, Ewald 2014, Wang 2017, Guerra 2017]
- mitochondrion (in intraerythrocytic parasites, enzyme catalyzes incorporation of lipoate to mitochondrial proteins); Plasmodium falciparum [Allary 2007]

References:
[Zhao 2003] Zhao, X.; Miller, J.R.; Jiang, Y.; Marletta, M.A.; Cronan, J.E. Assembly of the covalent linkage between lipoic acid and its cognate enzymes (2003), Chem. Biol., 10, 1293-1302.
[Jordan 1997] Jordan, S.W.; Cronan, J.E. A new metabolic link. The acyl carrier protein of lipid synthesis donates lipoic acid to the pyruvate dehydrogenase complex in Escherichia coli (1997), J. Biol. Chem., 272, 17903-17906.
[Green 1995] Green, D.E.; Morris, T.W.; Green, J.; Cronan, J.E., Jr.; Guest, J.R. Purification and properties of the lipoate protein ligase of Escherichia coli (1995), Biochem. J., 309, 853-862.
[Brookfield 1991] Brookfield, D.E.; Green, J.; Ali, S.T.; Machado, R.S.; Guest, J.R. Evidence for two protein-lipoylation activities in Escherichia coli (1991), FEBS Lett., 295, 13-16.
[Morris 1995] Morris, T.W.; Reed, K.E.; Cronan, J.E., Jr. Lipoic acid metabolism in Escherichia coli: the lplA and lipB genes define redundant pathways for ligation of lipoyl groups to apoprotein (1995), J. Bacteriol., 177, 1-10.
[Morris 1994] Morris, T.W.; Reed, K.E.; Cronan, J.E., Jr. Identification of the gene encoding lipoate-protein ligase A of Escherichia coli. Molecular cloning and characterization of the lplA gene and gene product (1994), J. Biol. Chem., 269, 16091-16100.
[Fujiwara 2005] Fujiwara, K.; Toma, S.; Okamura-Ikeda, K.; Motokawa, Y.; Nakagawa, A.; Taniguchi, H. Crystal structure of lipoate-protein ligase A from Escherichia coli. Determination of the lipoic acid-binding site (2005), J. Biol. Chem., 280, 33645-33651.
[Kim do 2005] Kim do, J.; Kim, K.H.; Lee, H.H.; Lee, S.J.; Ha, J.Y.; Yoon, H.J.; Suh, S.W. Crystal structure of lipoate-protein ligase A bound with the activated intermediate: insights into interaction with lipoyl domains (2005), J. Biol. Chem., 280, 38081-38089.
[Allary 2007] Allary, M.; Lu, J.Z.; Zhu, L.; Prigge, S.T. Scavenging of the cofactor lipoate is essential for the survival of the malaria parasite Plasmodium falciparum (2007), Mol. Microbiol., 63, 1331-1344.
[Ma 2006] Ma, Q.; Zhao, X.; Nasser Eddine, A.; Geerlof, A.; Li, X.; Cronan, J.E.; Kaufmann, S.H.; Wilmanns, M. The Mycobacterium tuberculosis LipB enzyme functions as a cysteine/lysine dyad acyltransferase (2006), Proc. Natl. Acad. Sci. USA, 103, 8662-8667.
[Kang 2007] Kang, S.G.; Jeong, H.K.; Lee, E.; Natarajan, S. Characterization of a lipoate-protein ligase A gene of rice (Oryza sativa L.) (2007), Gene, 393, 53-61.
[Fujiwara 2008] Fujiwara, K.; Hosaka, H.; Nakagawa, A.; Motokawa, Y. Lipoate-protein ligase A: Structure and function (2008), Oxid. Stress Dis., 24, 217-233.
[Posner 2009] Posner, M.G.; Upadhyay, A.; Bagby, S.; Hough, D.W.; Danson, M.J. A unique lipoylation system in the Archaea. Lipoylation in Thermoplasma acidophilum requires two proteins (2009), FEBS J., 276, 4012-4022.
[Puthenveetil 2009] Puthenveetil, S.; Liu, D.S.; White, K.A.; Thompson, S.; Ting, A.Y. Yeast display evolution of a kinetically efficient 13-amino acid substrate for lipoic acid ligase (2009), J. Am. Chem. Soc., 131, 16430-16438.
[Hermes 2009] Hermes, F.A.; Cronan, J.E. Scavenging of cytosolic octanoic acid by mutant LplA lipoate ligases allows growth of Escherichia coli strains lacking the LipB octanoyltransferase of lipoic acid synthesis (2009), J. Bacteriol., 191, 6796-6803.
[Christensen 2009] Christensen, Q.H.; Cronan, J.E. The Thermoplasma acidophilum LplA-LplB complex defines a new class of bipartite lipoate-protein ligases (2009), J. Biol. Chem., 284, 21317-21326.
[Guenther 2009] Guenther, S.; Matuschewski, K.; Mueller, S. Knockout studies reveal an important role of Plasmodium lipoic acid protein ligase A1 for asexual blood stage parasite survival (2009), PLoS ONE, 4, e5510.
[Ramaswamy 2010] Ramaswamy, A.V.; Maurelli, A.T. Chlamydia trachomatis serovar L2 can utilize exogenous lipoic acid through the action of the lipoic acid ligase LplA1 (2010), J. Bacteriol., 192, 6172-6181.
[Fujiwara 2010] Fujiwara, K.; Maita, N.; Hosaka, H.; Okamura-Ikeda, K.; Nakagawa, A.; Taniguchi, H. Global conformational change associated with the two-step reaction catalyzed by Escherichia coli lipoate-protein ligase A (2010), J. Biol. Chem., 285, 9971-9980.
[Cao 2015] Cao, X.; Cronan, J.E. The Streptomyces coelicolor lipoate-protein ligase is a circularly permuted version of the Escherichia coli enzyme composed of discrete interacting domains (2015), J. Biol. Chem., 290, 7280-7290.
[Billones 2013] Billones, J.; Carrillo, M.; Organo, V.; MacAlino, S.; Emnacen, I.; Sy, J. Virtual screening against Mycobacterium tuberculosis lipoate protein ligase B (MtbLipB) and in Silico ADMET evaluation of top hits (2013), Orient. J. Chem., 29, 1457-1468.
[Ewald 2014] Ewald, R.; Hoffmann, C.; Florian, A.; Neuhaus, E.; Fernie, A.R.; Bauwe, H. Lipoate-protein ligase and octanoyltransferase are essential for protein lipoylation in mitochondria of Arabidopsis (2014), Plant Physiol., 165, 978-990.
[Hermes 2013] Hermes, F.A.; Cronan, J.E. The role of the Saccharomyces cerevisiae lipoate protein ligase homologue, Lip3, in lipoic acid synthesis (2013), Yeast, 30, 415-427.
[Hauke 2014] Hauke, S.; Best, M.; Schmidt, T.T.; Baalmann, M.; Krause, A.; Wombacher, R. Two-step protein labeling utilizing lipoic acid ligase and Sonogashira cross-coupling (2014), Bioconjug. Chem., 25, 1632-1637 .
[Best 2015] Best, M.; Degen, A.; Baalmann, M.; Schmidt, T.T.; Wombacher, R. Two-step protein labeling by using lipoic acid ligase with norbornene substrates and subsequent inverse-electron demand Diels-Alder reaction (2015), ChemBioChem, 16, 1158-1162 .
[Wang 2017] Wang, M.; Wang, Q.; Gao, X.; Su, Z. Conditional knock-out of lipoic acid protein ligase 1 reveals redundancy pathway for lipoic acid metabolism in Plasmodium berghei malaria parasite (2017), Parasit. Vectors, 10, 315 .
[Guerra 2017] Guerra, A.; Afanador, G.; Prigge, S. Crystal structure of lipoate-bound lipoate ligase 1, LipL1, from Plasmodium falciparum (2017), Proteins, 85, 1777-1783 .
[Jin 2022] Jin, J.Q.; Sato, T.; Hachisuka, S.I.; Atomi, H. A lipoate-protein ligase is required for de novo lipoyl-protein biosynthesis in the hyperthermophilic archaeon Thermococcus kodakarensis (2022), Appl. Environ. Microbiol., 88, e0064422.